Regulon: ytrA regulon
Organism: Bacillus subtilis 168
Source: SubtiWiki
transcriptional repressor (GntR family)
Regulator gene: transcriptional regulator (GntR family, cell wall antibiotics)
Function: control of cell envelope stress responses
Locus: BSU_30460
References: PMID 21856850

Repressed targets (10):
Operon ywoB-ywoC-ywoD
  - ywoB (BSU_36500), unknown
  - ywoC (BSU_36490), unknown
  - ywoD (BSU_36480), unknown
Operon ytrG-ytrA-ytrB-ytrC-ytrD-ytrE-ytrF
  - ytrG (BSU_30466), unknown
  - ytrA (BSU_30460), transcriptional repressor (GntR family)
  - ytrB (BSU_30450), ABC transporter (ATP-binding protein)
  - ytrC (BSU_30440), ABC transporter (hydrophobic protein, probably channel protein)
  - ytrD (BSU_30430), ABC transporter (hydrophobic protein, probably channel protein)
  - ytrE (BSU_30420), ABC transporter (ATP-binding protein)
  - ytrF (BSU_30410), ABC transporter (membrane protein)
